Dynemicin biosynthetic gene cluster (DoBISCUIT) (part 1 of 2)

Organism: Micromonospora chersina; strain ATCC 53710 (=NBRC 15963)

Genes, in cluster order
- Dynm_00005 (EF552206 14-2110, +): hypothetical protein. 5.4 hypothetical protein
- Dynm_00010 (EF552206 2116-3345, +): hypothetical protein. 5.4 hypothetical protein
  note: ORF2
  PMID 18328078: The biosynthetic genes encoding for the production of the dynemicin enediyne core in Micromonospora chersina ATCC53710. (FEMS Microbiol Lett. , 2008) Curator's comment: Dynemicin生合成遺伝子クラスターの報告。 orf2 Unknown protein 機能解析はされていない。
- Dynm_00020 (EF552206 4284-3364, -): putative NUDIX hydrolase. 5.1 general function
  note: ORF3; contains putative nucleic-acid-binding-like Zn-finger
  PMID 18328078: The biosynthetic genes encoding for the production of the dynemicin enediyne core in Micromonospora chersina ATCC53710. (FEMS Microbiol Lett. , 2008) Curator's comment: Dynemicin生合成遺伝子クラスターの報告。 orf3 Putative NUDIX hydrolase 機能解析はされていない。 Related Reference ACC Q9BQG2 PmId Curator's comment: Homo sapiens_NUDT12 Peroxisomal NADH pyrophosphatase NUDT12 human NUDT12 Nudix hydrolaseをhis-tagを付けたrecombinant proteinとしてbaculovirus vectorからinsect cellsに入れ発現した。NAD(P)(+), ADP-ribose and diadenosine triphosphateに対して活性を示した。Nudix family, NUDT12 は他のNudix familyと同様reduced nicotinamide nucleotidesを基質として好む事を示した。 Family/Domain FD IPR000086 Curator's comment: [IPR000086] NUDIX hydrolase domain (Domain)
- Dynm_00030 (EF552206 4478-6295, +): hypothetical protein. 5.4 hypothetical protein
  note: ORF4
  PMID 18328078: The biosynthetic genes encoding for the production of the dynemicin enediyne core in Micromonospora chersina ATCC53710. (FEMS Microbiol Lett. , 2008) Curator's comment: Dynemicin生合成遺伝子クラスターの報告。 orf4 Putative resistance protein 機能解析はされていない。
- Dynm_00040 (EF552206 7016-6369, -): putative oxidoreductase. 5.1 general function
  note: ORF5
  PMID 18328078: The biosynthetic genes encoding for the production of the dynemicin enediyne core in Micromonospora chersina ATCC53710. (FEMS Microbiol Lett. , 2008) Curator's comment: Dynemicin生合成遺伝子クラスターの報告。 orf5 NADP oxidoreductase, F420-dependent 機能解析はされていない。 Family/Domain FD IPR004455 Curator's comment: [IPR004455] NADP oxidoreductase, coenzyme F420-dependent (Family)
- Dynm_00050 (EF552206 13044-13523, +): hypothetical protein. 5.4 hypothetical protein
  note: ORF6
  PMID 18328078: The biosynthetic genes encoding for the production of the dynemicin enediyne core in Micromonospora chersina ATCC53710. (FEMS Microbiol Lett. , 2008) Curator's comment: Dynemicin生合成遺伝子クラスターの報告。 orf6 Hypothetical protein 機能解析はされていない。
- Dynm_00060 (EF552206 13773-13423, -): putative oxidoreductase. 5.1 general function
  note: ORF7
  PMID 18328078: The biosynthetic genes encoding for the production of the dynemicin enediyne core in Micromonospora chersina ATCC53710. (FEMS Microbiol Lett. , 2008) Curator's comment: Dynemicin生合成遺伝子クラスターの報告。 orf7 Putative alkylated DNA repair protein 機能解析はされていない。 Family/Domain FD IPR005123 Curator's comment: [IPR005123] Oxoglutarate/iron-dependent dioxygenase (Domain) Molecular Function: oxidoreductase activity
- Dynm_00070 (EF552206 14521-14054, -): hypothetical protein. 5.4 hypothetical protein
  note: ORF8
  PMID 18328078: The biosynthetic genes encoding for the production of the dynemicin enediyne core in Micromonospora chersina ATCC53710. (FEMS Microbiol Lett. , 2008) Curator's comment: Dynemicin生合成遺伝子クラスターの報告。 orf8 Unknown protein orf8欠損株は、dynemicin Aの生合成が確認されたことより必須遺伝子ではないとしている。 機能解析はされていない。
- Dynm_00080 (EF552206 14799-15254, +): hypothetical protein. 5.4 hypothetical protein
  note: ORF9
  PMID 18328078: The biosynthetic genes encoding for the production of the dynemicin enediyne core in Micromonospora chersina ATCC53710. (FEMS Microbiol Lett. , 2008) Curator's comment: Dynemicin生合成遺伝子クラスターの報告。 orf9 Unknown protein 機能解析はされていない。
- orf10 trpS2 (Dynm_00090, EF552206 15598-16656, +): putative tryptophanyl-tRNA synthetase. 5.1 general function; EC 6.1.1.2
  note: ORF10
  PMID 18328078: The biosynthetic genes encoding for the production of the dynemicin enediyne core in Micromonospora chersina ATCC53710. (FEMS Microbiol Lett. , 2008) Curator's comment: Dynemicin生合成遺伝子クラスターの報告。 orf10 Tryptophanyl tRNA synthetase 機能解析はされていない。 Related Reference ACC Q9RVD6 PmId Curator's comment: Deinococcus radiodurans_trpS2(trpSII) Tryptophanyl-tRNA synthetase 2 D. radioduransでのTrpSIIに関する解析。 D.radioduransでもTrpS遺伝子は2つ持っているが、TrpS2の方がNO-synthaseと相互作用することが示された。 In vitroでも相互作用しNO-synthaseの活性を強めた。 tRNA合成活性もin vitroで確認。
- orf11 argS (Dynm_00100, EF552206 16939-18657, +): putative arginine--tRNA ligase putative arginyl-tRNA synthetase. 5.1 general function; EC 6.1.1.19
  note: ORF11
  PMID 18328078: The biosynthetic genes encoding for the production of the dynemicin enediyne core in Micromonospora chersina ATCC53710. (FEMS Microbiol Lett. , 2008) Curator's comment: Dynemicin生合成遺伝子クラスターの報告。 orf11 Arginyl-tRNA synthetase 機能解析はされていない。 Related Reference ACC P11875 PmId PMID 2668891: ( , ) Curator's comment: Escherichia coli_argS Arginyl-tRNA synthetase Arginine--tRNA ligase [PMID:2668891] Escherichia coli arginyl-tRNA synthetase (argS)を単離、サブクローニング。 Family/Domain FD IPR001278 Curator's comment: [IPR001278] Arginyl-tRNA synthetase, class Ia (Family)
- dynE11 (Dynm_00110, EF552206 19081-18716, -): hypothetical protein. 5.4 hypothetical protein
  note: ORF12; putative glyoxalase/bleomycin resistance protein/dioxygenase superfamily; pfam00903
  PMID 18328078: The biosynthetic genes encoding for the production of the dynemicin enediyne core in Micromonospora chersina ATCC53710. (FEMS Microbiol Lett. , 2008) Curator's comment: Dynemicin生合成遺伝子クラスターの報告。 dynE11 Putative glyoxalase/bleomycin resistance protein/dioxygenase 機能解析はされていない。 DynE11, DynE14(Dynm_00440), DynE15(Dynm_00470)はglyoxalase/bleomycin resistance protein/dioxygenase superfamilyでみつかる保存されたドメインを共通で含むと記述あり。
- dynE12 (Dynm_00120, EF552206 20201-19092, -): hypothetical protein. 5.4 hypothetical protein
  note: ORF13; XdhC/CoxF family
  PMID 18328078: The biosynthetic genes encoding for the production of the dynemicin enediyne core in Micromonospora chersina ATCC53710. (FEMS Microbiol Lett. , 2008) Curator's comment: Dynemicin生合成遺伝子クラスターの報告。 dynE12 Putative dehydrogenases maturation factor; XdhC/CoxF family 機能解析はされていない。
- orf12 (Dynm_00130, EF552206 20781-20194, -): hypothetical protein. 5.4 hypothetical protein
  note: ORF14; uncharacterized MobA-related protein
  PMID 18328078: The biosynthetic genes encoding for the production of the dynemicin enediyne core in Micromonospora chersina ATCC53710. (FEMS Microbiol Lett. , 2008) Curator's comment: Dynemicin生合成遺伝子クラスターの報告。 orf12 Hypothetical protein 機能解析はされていない。
- orf13 (Dynm_00140, EF552206 22653-20782, -): putative transcriptional regulator. SARP family; 4.1 transcriptional regulator
  note: ORF15; transcriptional regulator
  PMID 18328078: The biosynthetic genes encoding for the production of the dynemicin enediyne core in Micromonospora chersina ATCC53710. (FEMS Microbiol Lett. , 2008) Curator's comment: Dynemicin生合成遺伝子クラスターの報告。 orf13 Transcriptional regulatory 機能解析はされていない。 Related Reference ACC Q2MGB3 NITE Fred_00260 PmId PMID 18556785: Identification and utility of FdmR1 as a Streptomyces antibiotic regulatory protein activator for fredericamycin production in Streptomyces griseus ATCC 49344 and heterologous hosts. (J Bacteriol. , 2008) Curator's comment: Streptomyces griseus Regulatory protein FdmR1はStreptomyces antibiotic regulatory protein (SARP) familyのメンバーに高い類似性を示す。 fdmR1不活化でfredericamycin (FDM)生合成不可、相補で回復。 RT-PCRによる転写解析で、fdm gene cluster 28genesのうちfdmRとfdmT2以外の26genesが、FdmR1のpositive control下にあることが判明。 fdmR1過剰発現でFDM力価は5.6倍に改善。 fdm clusterを異種性に発現した時、Streptomyces albusではFDM産生可能だが、Streptomyces lividansではできない。 しかし、fdmR1を恒常的に発現するとFDM産生をもたらすことができる。そしてputative ketoreductaseをコードするfdmCを、fdmR1と同時に過剰発現することによってさらに拡大される。
- dynU15 unbL (Dynm_00150, EF552206 22855-23841, +): hypothetical protein. enediyne core; 5.3 uncharacterized protein (biosynthesis involved)
  note: hypothetical protein; CalU15-like protein
  PMID 18328078: The biosynthetic genes encoding for the production of the dynemicin enediyne core in Micromonospora chersina ATCC53710. (FEMS Microbiol Lett. , 2008) PMID 12536216: A genomics-guided approach for discovering and expressing cryptic metabolic pathways. (Nat Biotechnol. , 2003) Curator's comment: [PMID:18328078] dynemicin生合成遺伝子クラスターの報告 dynU15: Unknown conserved protein dynU15欠損株を作製し、培養液中の産物をHPLCにて分析。dynU15欠損株はdynemicin Aが検出出来なかったことから、dynU15はdynemicin Aに必須であるとしている。 dynU15, dynU14, dynT3, dynE8, dynE7は、minimal enediyne cassetteとして知られている遺伝子と推定している。dynU15, dynU14, dynT3はconserved unknown proteinsだと記述あり。 [PMID:12536216] warhead cassette(UNBL-UNBV-UNBU-PKSE-TEBC)の報告 warhead cassette(UNBL-UNBV-UNBU-PKSE-TEBC)はactinomyceteにおいて全てのenediyne生合成遺伝子座で保存されているが、機能は未知のままである。enediyne warheadのformation, stabilization, or transport に関与しているのではないかと推測している。dynemicinでも並びが保存されている。
- dynU14 unbV (Dynm_00160, EF552206 23898-25796, +): hypothetical protein. enediyne core; 5.3 uncharacterized protein (biosynthesis involved)
  note: hypothetical protein; CalU14-like protein
  PMID 18328078: The biosynthetic genes encoding for the production of the dynemicin enediyne core in Micromonospora chersina ATCC53710. (FEMS Microbiol Lett. , 2008) PMID 12536216: A genomics-guided approach for discovering and expressing cryptic metabolic pathways. (Nat Biotechnol. , 2003) Curator's comment: [PMID:18328078] dynemicin生合成遺伝子クラスターの報告 dynU14: Unknown conserved protein dynU14欠損株を作製し、培養液中の産物をHPLCにて分析。dynU14欠損株はdynemicin Aが検出出来なかったことから、dynU14はdynemicin Aに必須であるとしている。 dynU15, dynU14, dynT3, dynE8, dynE7は、minimal enediyne cassetteとして知られている遺伝子と推定している。dynU15, dynU14, dynT3はconserved unknown proteinsだと記述あり。 [PMID:12536216] warhead cassette(UNBL-UNBV-UNBU-PKSE-TEBC)の報告 warhead cassette(UNBL-UNBV-UNBU-PKSE-TEBC)はactinomyceteにおいて全てのenediyne生合成遺伝子座で保存されているが、機能は未知のままである。enediyne warheadのformation, stabilization, or transport に関与しているのではないかと推測している。 UNBVの構造解析は、N末端シグナル配列と共にsecreted proteinを持っていた。 dynemicinでも並びが保存されている。
- dynT3 unbU (Dynm_00170, EF552206 25826-26815, +): hypothetical protein. enediyne core; 5.3 uncharacterized protein (biosynthesis involved)
  note: hypothetical protein; CalT3-like protein
  PMID 18328078: The biosynthetic genes encoding for the production of the dynemicin enediyne core in Micromonospora chersina ATCC53710. (FEMS Microbiol Lett. , 2008) PMID 12536216: A genomics-guided approach for discovering and expressing cryptic metabolic pathways. (Nat Biotechnol. , 2003) Curator's comment: [PMID:18328078] dynemicin生合成遺伝子クラスターの報告 dynT3: Unknown conserved protein dynU15, dynU14, dynT3, dynE8, dynE7は、minimal enediyne cassetteとして知られている遺伝子だと推定している。 dynU15欠損株はdynemicin Aが検出出来なかったことからdynE8はdynemicin A生合成に必須であることを示した。 dynU15, dynU14, dynT3はconserved unknown proteinsだと記述あり。 [PMID:12536216] warhead cassette(UNBL-UNBV-UNBU-PKSE-TEBC)の報告 warhead cassette(UNBL-UNBV-UNBU-PKSE-TEBC)はactinomyceteにおいて全てのenediyne生合成遺伝子座で保存されているが、機能は未知のままである。enediyne warheadのformation, stabilization, or transport に関与しているのではないかと推測している。 UNBUは、7 or 8のmembrane-spanning alpha helicesを持つ内在性膜蛋白質だと推定している。 dynemicinでも並びが保存されている。
- dynE8 (Dynm_00180, EF552206 26849-32551, +): polyketide synthase. iterative enediyne core; 1.1 PKS
  note: iterative polyketide synthase for enediyne core
  modules and substrates: 1 acetyl-CoA; malonyl-CoA
  domain order (lower case is inactive): KS - AT - ACP - KR - DH - PPT
  PMID 18328078: The biosynthetic genes encoding for the production of the dynemicin enediyne core in Micromonospora chersina ATCC53710. (FEMS Microbiol Lett. , 2008) PMID 22589546: Crystal structure of the acyltransferase domain of the iterative polyketide synthase in enediyne biosynthesis. (J Biol Chem. , 2012) PMID 12536216: A genomics-guided approach for discovering and expressing cryptic metabolic pathways. (Nat Biotechnol. , 2003) PMID 25019332: Enediyne polyketide synthases stereoselectively reduce the beta-ketoacyl intermediates to beta-D-hydroxyacyl intermediates in enediyne core biosynthesis. (Org Lett. , 2014) Curator's comment: Q8GCW1の配列とは核酸レベルで100%一致 --- [PMID:18328078] dynemicin A生合成遺伝子クラスターの報告 dyn8: Enediyne core forming iterative polyketide synthase dynE8, dynU14, dynU15, orf23の各不活性化株を作製し、dynemicin Aの生合成に必須であることを示した。 --- [PMID:22589546] dynemicin生合成遺伝子DynE8の結晶構造解析。 iterative PKSのAT domainでは初めての構造解析報告。 malonyl特異的 AT domainはacetyl-CoAを認識出来ないとされてきたが、構造解析および生化学解析からDynE8のAT domainは触媒残基Ser651上でmalonyl-CoAまたはacetyl-CoAかのどちらか一方からacyl基をuploadする事が出来ることを示した。DynE8のAT domainは加水分解からアセチル酵素中間体ではなくマロニル化酵素を保護し、ACPへのmalonyl基の移動を促進することを明らかにした。 --- [PMID:12536216] warhead cassette(UNBL-UNBV-UNBU-PKSE-TEBC)の報告 warhead cassette(UNBL-UNBV-UNBU-PKSE-TEBC)はactinomyceteにおいて全てのenediyne生合成遺伝子座で保存されているが、機能は未知のままである。enediyne warheadのformation, stabilization, or transport に関与しているのではないかと推測している。 dynemicinでも並びが保存されている。 --- [PMID: 25019332] Enediyne Polyketide SynthaseのKR domainについての調査。
- dynE7 (Dynm_00190, EF552206 32556-32990, +): putative thioesterase. TEBC family enediyne core; 1.4 Other
  note: putative thioesterase
  PMID 18328078: The biosynthetic genes encoding for the production of the dynemicin enediyne core in Micromonospora chersina ATCC53710. (FEMS Microbiol Lett. , 2008) PMID 20888341: Induced-fit upon ligand binding revealed by crystal structures of the hot-dog fold thioesterase in dynemicin biosynthesis. (J Mol Biol. , 2010) PMID 12536216: A genomics-guided approach for discovering and expressing cryptic metabolic pathways. (Nat Biotechnol. , 2003) Curator's comment: [PMID:18328078] dynemicin生合成遺伝子クラスターの報告 dynE7 Putative thioesterase dynU15, dynU14, dynT3, dynE8, dynE7は、minimal enediyne cassetteとして知られている遺伝子と推定している。dynU15, dynU14, dynT3はconserved unknown proteinsだと記述あり。 [PMID:20888341] DynE7の結晶構造解析 R35A, E36Aのsingle mutant作製、酵素活性を確認したところR35Aは触媒活性が欠如し、E36Aは産物形成に影響を及ぼした。また、DynE8とDynE7 mutantとのE.coliでの共発現は、E36A mutantはわずかに低い効率性でpolyenesをreleaseでき、R35A mutantはDynE8から産物をhydrolytic releaseするためのDynE7の酵素学的な活性を本質的に破壊することを示した。このことはCalE7のin vitro enzymatic assaysの結果と一致した。 エンジイン生合成に関与するhot-dog fold thioesterasesはthioester hydrolysisを触媒するために既知のhot-dog fold thioesterasesとは異なる残基を使って新規なcatalytic mechanismを行うことが推測された。 [PMID:12536216] warhead cassette(UNBL-UNBV-UNBU-PKSE-TEBC)の報告 warhead cassette(UNBL-UNBV-UNBU-PKSE-TEBC)はactinomyceteにおいて全てのenediyne生合成遺伝子座で保存されているが、機能は未知のままである。enediyne warheadのformation, stabilization, or transport に関与しているのではないかと推測している。 dynemicinでも並びが保存されている。 Related Reference ACC Q8KNG2 NITE Calm_00350 PmId PMID 19357082: Structure and catalytic mechanism of the thioesterase CalE
- dynS6 (Dynm_00200, EF552206 32987-33646, +): hypothetical protein. 5.4 hypothetical protein
  note: NADP oxidoreductase coenzyme F420-dependent
  PMID 18328078: The biosynthetic genes encoding for the production of the dynemicin enediyne core in Micromonospora chersina ATCC53710. (FEMS Microbiol Lett. , 2008) Curator's comment: Dynemicin生合成遺伝子クラスターの報告。 dynS6 NADP oxidoreductase, F420-dependent homologyから機能推測している。 機能解析はされていない。
- dynU8 (Dynm_00210, EF552206 34326-33652, -): putative HxlR family transcriptional regulator. 4.1 transcriptional regulator
  note: putative transcriptional regulator; CalU8-like protein
  PMID 18328078: The biosynthetic genes encoding for the production of the dynemicin enediyne core in Micromonospora chersina ATCC53710. (FEMS Microbiol Lett. , 2008) Curator's comment: Dynemicin生合成遺伝子クラスターの報告。 dynU8: Putative transcriptional regulator 機能解析はされていない。 Related Reference ACC Q8GMD6 NITE C1027_00570 PmId PMID 21250756: Improvement of the enediyne antitumor antibiotic C-1027 production by manipulating its biosynthetic pathway regulation in Streptomyces globisporus. (J Nat Prod. , 2011) Curator's comment: Streptomyces globisporus Putative uncharacterized protein [PMID:21250756] SgcR, SgcEの機能解析 putative DNA-binding proteinsと推定されるsgcE1,sgcRの不活性化株作製。sgcE1はC-1027の生合成に影響を与えなかったがsgcR不活性化株はC-1027とheptaeneのtitersが著しく増加した。S.globisporus wild-typeとsgcE1の不活性化株間でassayに変化は見られないことから、SgcE1はC-1027 biosynthesisに必須ではないことを示した。enediyne core biosynthesis geneだけでなくregulatory geneでもないことを示した。sgcE1の機能は明らかになっていない。 Family/Domain FD IPR002577 Curator's comment: [IPR002577] Helix-turn-helix, HxlR type (Domain)
- dynU6 (Dynm_00220, EF552206 34396-35319, +): hypothetical protein. 5.4 hypothetical protein
  note: putative transporter; CalU6-like protein
  PMID 18328078: The biosynthetic genes encoding for the production of the dynemicin enediyne core in Micromonospora chersina ATCC53710. (FEMS Microbiol Lett. , 2008) Curator's comment: Dynemicin生合成遺伝子クラスターの報告。 dynU6: Putative transporter 機能解析はされていない。
- dynR2 (Dynm_00230, EF552206 37166-35283, -): putative transcriptional regulator. SARP family; 4.1 transcriptional regulator
  note: putative transcriptional regulator; CalR2-like protein
  PMID 18328078: The biosynthetic genes encoding for the production of the dynemicin enediyne core in Micromonospora chersina ATCC53710. (FEMS Microbiol Lett. , 2008) Curator's comment: Dynemicin生合成遺伝子クラスターの報告。 dynR2 Putative transcriptional regulator 機能解析はされていない。 Related Reference ACC Q2MGB3 NITE Fred_00260 PmId PMID 18556785: Identification and utility of FdmR1 as a Streptomyces antibiotic regulatory protein activator for fredericamycin production in Streptomyces griseus ATCC 49344 and heterologous hosts. (J Bacteriol. , 2008) Curator's comment: Streptomyces griseus Regulatory protein FdmR1はStreptomyces antibiotic regulatory protein (SARP) familyのメンバーに高い類似性を示す。 fdmR1不活化でfredericamycin (FDM)生合成不可、相補で回復。 RT-PCRによる転写解析で、fdm gene cluster 28genesのうちfdmRとfdmT2以外の26genesが、FdmR1のpositive control下にあることが判明。 fdmR1過剰発現でFDM力価は5.6倍に改善。 fdm clusterを異種性に発現した時、S. albusではFDM産生可能だが、S. lividansではできない。 しかし、fdmR1を恒常的に発現するとFDM産生をもたらすことができる。そしてputative ketoreductaseをコードするfdmCを、fdmR1と同時に過剰発現することによってさらに拡大される。
- dynR3 (Dynm_00240, EF552206 37274-38638, +): hypothetical protein. 5.4 hypothetical protein
  note: predicted protein kinase
  PMID 18328078: The biosynthetic genes encoding for the production of the dynemicin enediyne core in Micromonospora chersina ATCC53710. (FEMS Microbiol Lett. , 2008) Curator's comment: Dynemicin生合成遺伝子クラスターの報告。 dynR3 Putative regulator 機能解析はされていない。
- dynU21 (Dynm_00250, EF552206 38660-39226, +): hypothetical protein. 5.4 hypothetical protein
  note: hypothetical protein; CalU21-like protein
  PMID 18328078: The biosynthetic genes encoding for the production of the dynemicin enediyne core in Micromonospora chersina ATCC53710. (FEMS Microbiol Lett. , 2008) Curator's comment: Dynemicin生合成遺伝子クラスターの報告。 dynU21 Hypothetical protein 機能解析はされていない。
- dynU20 (Dynm_00260, EF552206 39223-39798, +): hypothetical protein. 5.4 hypothetical protein
  note: ORF16
  PMID 18328078: The biosynthetic genes encoding for the production of the dynemicin enediyne core in Micromonospora chersina ATCC53710. (FEMS Microbiol Lett. , 2008) Curator's comment: Dynemicin生合成遺伝子クラスターの報告。 dynU20 Unknown protein 機能解析はされていない。
- orf14 (Dynm_00270, EF552206 41045-39828, -): hypothetical protein. 5.4 hypothetical protein
  note: ORF17
  PMID 18328078: The biosynthetic genes encoding for the production of the dynemicin enediyne core in Micromonospora chersina ATCC53710. (FEMS Microbiol Lett. , 2008) Curator's comment: Dynemicin生合成遺伝子クラスターの報告。 orf14 Unknown protein 機能解析はされていない。
- orf15 (Dynm_00280, EF552206 41687-41055, -): hypothetical protein. 5.4 hypothetical protein
  note: ORF18
  PMID 18328078: The biosynthetic genes encoding for the production of the dynemicin enediyne core in Micromonospora chersina ATCC53710. (FEMS Microbiol Lett. , 2008) Curator's comment: Dynemicin生合成遺伝子クラスターの報告。 orf15 Putative aminopeptidase genbank: orf18 homologyから機能推測している。 機能解析はされていない。
- orf16 (Dynm_00290, EF552206 43034-41709, -): hypothetical protein. 5.4 hypothetical protein
  note: ORF19
  PMID 18328078: The biosynthetic genes encoding for the production of the dynemicin enediyne core in Micromonospora chersina ATCC53710. (FEMS Microbiol Lett. , 2008) Curator's comment: Dynemicin生合成遺伝子クラスターの報告。 orf16 Hypothetical protein genbank: orf19 機能解析はされていない。
- orf17 (Dynm_00300, EF552206 43124-44674, +): putative oxidoreductase. 5.1 general function
  note: ORF20
  PMID 18328078: The biosynthetic genes encoding for the production of the dynemicin enediyne core in Micromonospora chersina ATCC53710. (FEMS Microbiol Lett. , 2008) Curator's comment: Dynemicin生合成遺伝子クラスターの報告。 orf17 Ketone reductase genbank: orf20 homologyから機能推測している。PKSのKR domainに似たorf17を持つことは、他のエンジインと比較してユニークであると述べている。 機能解析はされていない。 Family/Domain FD IPR013968 Curator's comment: [IPR013968] Polyketide synthase, KR (Domain)
- dynU16 (Dynm_00310, EF552206 44713-45564, +): hypothetical protein. 5.4 hypothetical protein
  note: ORF21
  PMID 18328078: The biosynthetic genes encoding for the production of the dynemicin enediyne core in Micromonospora chersina ATCC53710. (FEMS Microbiol Lett. , 2008) Curator's comment: Dynemicin生合成遺伝子クラスターの報告。 dynU16 Unknown protein 機能解析はされていない。
- dynR7 (Dynm_00320, EF552206 45570-46421, +): putative AraC family transcriptional regulator. 4.1 transcriptional regulator
  note: putative transcriptional regulator
  PMID 18328078: The biosynthetic genes encoding for the production of the dynemicin enediyne core in Micromonospora chersina ATCC53710. (FEMS Microbiol Lett. , 2008) Curator's comment: Dynemicin生合成遺伝子クラスターの報告。 dynR7: Putative transcriptional regulator homologyから機能推測している。 機能解析はされていない。 Related Reference ACC Q8GME4 NITE C1027_00490 PmId PMID 19159491: Role of sgcR3 in positive regulation of enediyne antibiotic C-1027 production of Streptomyces globisporus C-1027. (BMC Microbiol. , 2009) PMID 20551990: Manipulation of pathway regulation in Streptomyces globisporus for overproduction of the enediyne antitumor antibiotic C-1027. (J Antibiot (Tokyo). , 2010) Curator's comment: Streptomyces globisporus Putative regulatory protein C-1027生合成遺伝子SgcR2 [PMID:19159491] 制御遺伝子として同定されたSgcR1,R2,R3のSgcR3に関しての機能解析論文。 cross-complementation studyにて、SgcR3がプロモーター領域に直接結合することでsgcR1R2の転写を活性化することを示した。 [PMID:20551990] SgcR1,SgcR2の機能解析論文。 sgcR1,sgcR2,sgcR3の過剰発現株を各作製し、これらの株におけるC-1027とheptaene産生の変化および生物活性を見ている。 C-1027の生産にpositive activatorとして機能していることが示された。 Family/Domain FD IPR018060 Curator's comment: [IPR018060] DNA binding HTH domain, AraC-type (Domain)
- orf18 (Dynm_00330, EF552206 47724-46468, -): putative protein kinase. 5.1 general function
  note: ORF22; COG0661.2; predicted protein kinase; CalR3-like protein
  PMID 18328078: The biosynthetic genes encoding for the production of the dynemicin enediyne core in Micromonospora chersina ATCC53710. (FEMS Microbiol Lett. , 2008) Curator's comment: Dynemicin生合成遺伝子クラスターの報告。 orf18 Putative regulator genbank: orf22 homologyから機能推測している。 機能解析はされていない。 Family/Domain FD IPR000719 Curator's comment: [IPR000719] Protein kinase, catalytic domain (Domain)
- dynE13 (Dynm_00340, EF552206 48871-47735, -): putative oxidoreductase. 5.1 general function
  note: ORF23
  PMID 18328078: The biosynthetic genes encoding for the production of the dynemicin enediyne core in Micromonospora chersina ATCC53710. (FEMS Microbiol Lett. , 2008) Curator's comment: Dynemicin生合成遺伝子クラスターの報告。 dynE13 FAD-dependent oxidoreductases genbank: orf23 homologyから機能推測している。 機能解析はされていない。 Related Reference ACC B6D1N4 PmId Curator's comment: Klebsiella pneumoniae_hpxO HpxO allantoin形成のためのhypoxanthine同化経路に関与するとされるORF。hpxOの不活化はuric acidが分解出来ないことから、uricaseだとしている。酵素学的解析はしていない。既知のuricaseとは相同性がなく、flavin adenine dinucleotide (FAD)-containing monooxygenasesに似ている。 Family/Domain FD IPR002938 Curator's comment: [IPR002938] Monooxygenase, FAD-binding (Domain)
- dynA1 (Dynm_00350, EF552206 49086-49514, +): putative hydroxylase. 3.1 modification hydroxylation
  note: ORF24
  PMID 18328078: The biosynthetic genes encoding for the production of the dynemicin enediyne core in Micromonospora chersina ATCC53710. (FEMS Microbiol Lett. , 2008) Curator's comment: Dynemicin生合成遺伝子クラスターの報告。 dynA1 Putative hydroxylase genbank: orf24 homologyから機能推測している。maturation or fusionに関与すると推測されているが、機能解析はされていない。 Related Reference ACC Q9RN64 NITE Nogl_00150 PmId PMID 16650858: Crystal structures of SnoaL2 and AclR: two putative hydroxylases in the biosynthesis of aromatic polyketide antibiotics. (J Mol Biol. , 2006) PMID 11683270: The entire nogalamycin biosynthetic gene cluster of Streptomyces nogalater: characterization of a 20-kb DNA region and generation of hybrid structures. (Mol Genet Genomics. , 2001) PMID 22633406: SnoaW/SnoaL2: a different two-component monooxygenase. (Chem Biol. , 2012) PMID 22633415: Discovery of a two-component monooxygenase SnoaW/SnoaL2 involved in nogalamycin biosynthesis. (Chem Biol. , 2012) Curator's comment: Streptomyces nogalater_snoL SnoL [DoBISCUIT]C-1 hydroxylase_snoaL2 --- [PMID: 16650858] abstract SnoaL2 and AclRの構造解析。 gene transfer experimentsから、SnoaL2がpolyketide鎖のC-1 hydroxylationを触媒することが示唆されている。 たぶんこの記述は引用。 ↓元はこれ --- [PMID: 11683270] S. nogalater genomic DNA fragmentの配列解析と、異種性発現による産物解析。 nogalamycin生合成に関する20ORFsが明らかになった。 snoaL2: C1-hydroxylase aklavinoneを蓄積するS.galilaeus mutant H063で、snoaL2を発現すると、1-OH-aklavinoneを形成。 よってSnoaL2はnogalamycin aglycone合成におけるC-1 hydroxylationを担うと考えられる。 このC1-OH基にnogalamineが付着する。 --- [PMID: 22633415] Comment